DLG4
Type: protein
Organism: Homo sapiens
Identifier: P78352
Protein name: MAGUK scaffold protein DLG4

Curated causal relations that act on it:
1. ANKS1B (Ankyrin repeat and sterile alpha motif domain-containing protein 1B) up-regulates the activity of DLG4 by binding.
  Evidence (PMID 26356309; Homo sapiens, neuron): The reversible removal of AIDA-1 from the PSD core under excitatory conditions is similar to the redistribution of another abundant PSD protein, SynGAP. Both SynGAP-alpha1 and AIDA-1 are known to bind PSD-95.
2. DLGAP1 (DLG-associated protein 1) up-regulates the activity of DLG4 by binding.
  Evidence (PMID 9115257; Homo sapiens, neuron): SAPAPs are specifically expressed in neuronal cells and enriched in the PSD fraction. SAPAPs induce the enrichment of PSD-95/SAP90 to the plasma membrane in transfected cells. Thus, SAPAPs may have a potential activity to maintain the structure of PSD by concentrating its components to the membrane area.
3. DLGAP2 (DLG-associated protein 2) up-regulates the activity of DLG4 by binding.
  Evidence (PMID 9115257; Homo sapiens, neuron): SAPAPs are specifically expressed in neuronal cells and enriched in the PSD fraction. SAPAPs induce the enrichment of PSD-95/SAP90 to the plasma membrane in transfected cells. Thus, SAPAPs may have a potential activity to maintain the structure of PSD by concentrating its components to the membrane area.
4. DLGAP3 (DLG-associated protein 3) up-regulates the activity of DLG4 by binding.
  Evidence (PMID 9115257; Homo sapiens, neuron): SAPAPs are specifically expressed in neuronal cells and enriched in the PSD fraction. SAPAPs induce the enrichment of PSD-95/SAP90 to the plasma membrane in transfected cells. Thus, SAPAPs may have a potential activity to maintain the structure of PSD by concentrating its components to the membrane area.
5. DLGAP4 (DLG-associated protein 4) up-regulates the activity of DLG4 by binding.
  Evidence (PMID 9115257; Homo sapiens, neuron): SAPAPs are specifically expressed in neuronal cells and enriched in the PSD fraction. SAPAPs induce the enrichment of PSD-95/SAP90 to the plasma membrane in transfected cells. Thus, SAPAPs may have a potential activity to maintain the structure of PSD by concentrating its components to the membrane area.
6. DLGAP5 (DLG-associated protein 5) up-regulates the activity of DLG4 by binding.
  Evidence (PMID 9115257; Homo sapiens, neuron): SAPAPs are specifically expressed in neuronal cells and enriched in the PSD fraction. SAPAPs induce the enrichment of PSD-95/SAP90 to the plasma membrane in transfected cells. Thus, SAPAPs may have a potential activity to maintain the structure of PSD by concentrating its components to the membrane area.
7. KIF5A (Kinesin heavy chain isoform 5A) up-regulates the activity of DLG4 by binding.
  Evidence (PMID 31753031; Homo sapiens): Postsynaptic density protein 95 (PSD-95) is transported by KIF5 to dendritic regions
8. KIRREL3 (Kin of IRRE-like protein 3) up-regulates the activity of DLG4 by binding.
  Evidence (PMID 28381988; Mus musculus, dopaminergic neuron): We here report that, through its C-terminal PDZ domain-binding motif, Neph2 directly interacts with postsynaptic density (PSD)-95, an abundant excitatory postsynaptic scaffolding protein. Moreover, Neph2 protein is detected in the brain PSD fraction and interacts with PSD-95 in synaptosomal lysates. Functionally, loss of Neph2 in mice leads to age-specific defects in the synaptic connectivity of DG neurons.
9. LRFN4 (Leucine-rich repeat and fibronectin type-III domain-containing protein 4) up-regulates the activity of DLG4 by binding.
  Evidence (PMID 21736948; Homo sapiens, neuron): SALMs 1-3 contain a C-terminal PDZ-binding motif, which interacts with PSD-95, an abundant postsynaptic scaffolding protein, whereas SALM4 and SALM5 lack PDZ binding. One possibility is that SALM3, which is capable of inducing presynaptic differentiation in contacting axons [19], recruits PSD-95 or SAP102 to the sites of early synaptic adhesion.
10. LRRC4 (Leucine-rich repeat-containing protein 4) up-regulates the activity of DLG4 by binding.
  Evidence (PMID 19467332; Homo sapiens, neuron): A possible function for the NGL–PSD-95 interaction is to couple trans-synaptic adhesion events to the recruitment of PSD-95 and other PSD-95-associated postsynaptic proteins. PSD-95 and liprin-α may be key synaptic scaffolding proteins that couple trans-synaptic adhesions to the assembly of synaptic proteins/vesicles
11. LRRC4B (Leucine-rich repeat-containing protein 4B) up-regulates the activity of DLG4 by binding.
  Evidence (PMID 19467332; Homo sapiens, neuron): A possible function for the NGL–PSD-95 interaction is to couple trans-synaptic adhesion events to the recruitment of PSD-95 and other PSD-95-associated postsynaptic proteins. PSD-95 and liprin-α may be key synaptic scaffolding proteins that couple trans-synaptic adhesions to the assembly of synaptic proteins/vesicles
12. LRRC4C (Leucine-rich repeat-containing protein 4C) up-regulates the activity of DLG4 by binding.
  Evidence (PMID 19467332; Homo sapiens, neuron): A possible function for the NGL–PSD-95 interaction is to couple trans-synaptic adhesion events to the recruitment of PSD-95 and other PSD-95-associated postsynaptic proteins. PSD-95 and liprin-α may be key synaptic scaffolding proteins that couple trans-synaptic adhesions to the assembly of synaptic proteins/vesicles
13. NMDA (protein family: GRIN2D, GRIN3B, GRIN1, GRIN2A, GRIN2B, GRIN2C, GRIN3A) up-regulates the activity of DLG4 by binding.
  Evidence (PMID 11052931; Homo sapiens, neuron): Another central component of the NMDA receptor signaling complex is the scaffold protein PSD-95 (also referred to as SAP-90). The first and second PDZ domains bind tightly to the tails of the NR2 subunits of the NMDA receptor
14. NMDA receptor_2A (complex: GRIN1, GRIN2A) up-regulates the activity of DLG4 by binding.
  Evidence (PMID 11052931; Homo sapiens, neuron): Another central component of the NMDA receptor signaling complex is the scaffold protein PSD-95 (also referred to as SAP-90). The first and second PDZ domains bind tightly to the tails of the NR2 subunits of the NMDA receptor
15. NMDA receptor_2B (complex: GRIN1, GRIN2B) up-regulates the activity of DLG4 by binding.
  Evidence (PMID 11052931; Homo sapiens, neuron): Another central component of the NMDA receptor signaling complex is the scaffold protein PSD-95 (also referred to as SAP-90). The first and second PDZ domains bind tightly to the tails of the NR2 subunits of the NMDA receptor
16. NMDA receptor_2C (complex: GRIN1, GRIN2C) up-regulates the activity of DLG4 by binding.
  Evidence (PMID 11052931; Homo sapiens, neuron): Another central component of the NMDA receptor signaling complex is the scaffold protein PSD-95 (also referred to as SAP-90). The first and second PDZ domains bind tightly to the tails of the NR2 subunits of the NMDA receptor
17. NMDA receptor_2D (complex: GRIN2D, GRIN1) up-regulates the activity of DLG4 by binding.
  Evidence (PMID 11052931; Homo sapiens, neuron): Another central component of the NMDA receptor signaling complex is the scaffold protein PSD-95 (also referred to as SAP-90). The first and second PDZ domains bind tightly to the tails of the NR2 subunits of the NMDA receptor
18. PTCHD1 (Patched domain-containing protein 1) up-regulates the quantity of DLG4 by binding.
  Evidence (PMID 29118110; Mus musculus, brain): Using Western blotting, we validated our MS approach confirming the binding of Dgl4 (also known as PSD95) and VPS35 to the recombinant Ptchd1 C terminus. Endogenous DLG4 and VPS35 from membrane and soluble mouse brain fractions were recovered specifically on the GST fusion proteins containing the cytoplasmic but not the extracellular, negative control sequences of Ptchd1 (Fig. 5E). Binding of DLG4 was dependent on the PDZ-binding motif in Ptchd1, whereas VPS35 binding was not (Fig. 5E). These results demonstrate a biochemical interaction of Ptchd1 with postsynaptic trafficking proteins in the mouse brain. Together, these data suggest that loss of Ptchd1 results in severe alterations in synaptic function in the dentate gyrus
19. SYNGAP1 (Ras/Rap GTPase-activating protein SynGAP) up-regulates the activity of DLG4 by binding.
  Evidence (PMID 26356309; Homo sapiens, neuron): The reversible removal of AIDA-1 from the PSD core under excitatory conditions is similar to the redistribution of another abundant PSD protein, SynGAP. Both SynGAP-alpha1 and AIDA-1 are known to bind PSD-95.
20. ZDHHC2 (Palmitoyltransferase ZDHHC2) up-regulates the activity of DLG4 by palmitoylation at Cys3 (cLCIVTTK), Cys5 (cIVTTKKY).
  Evidence (PMID 23836932; Homo sapiens): Plasma membrane targeting of DHHC2 palmitoyltransferase rapidly recruited PSD-95 to the plasma membrane and proved essential for postsynaptic nanodomain formation.
21. ABL1 (Tyrosine-protein kinase ABL1) up-regulates the activity of DLG4 by phosphorylation at Tyr533 (VTQMEVHyARPIIIL).
  Evidence (PMID 20220006; Homo sapiens): Moreover, c-Abl phosphorylates PSD-95 at tyrosine 533. c-Abl modulates the synaptic contact number and PSD-95 clustering.
22. EIF2AK3 (Eukaryotic translation initiation factor 2-alpha kinase 3) up-regulates the activity of DLG4 by phosphorylation at Thr19 (YRYQDEDtPPLEHSP).
  Evidence (PMID 28522733; Homo sapiens): To elucidate the molecular mechanism, we found that activated PERK phosphorylates CAMP response element binding protein (CREB) and PSD95 directly at the S129 and T19 residues, respectively.
23. FYN (Tyrosine-protein kinase Fyn) up-regulates DLG4 by phosphorylation at Tyr523 (REDSVLSyETVTQME).
  Evidence (PMID 18721130; Homo sapiens, neuron, brain): Psd-95 is phosphorylated either by purified src/fyn kinases in vitro or by co-expression of constitutively active src/fyn in cos7 cells. psd-95 tyr(523) phosphorylation contributes to the post-ischaemic over-activation of nmda receptors.
24. PRKCE (Protein kinase C epsilon type) up-regulates the quantity of DLG4 by phosphorylation.
  Evidence (PMID 27330081; Homo sapiens): PKCepsilon directly phosphorylated PSD-95 and JNK1 in vitro Inhibiting PKCepsilon, JNK, or calcium/calmodulin dependent kinase II activity prevented the effects of PKCepsilon activators on PSD-95 phosphorylation. These results indicate that PKCepsilon promotes synaptogenesis by activating PSD-95 phosphorylation directly through JNK1 and calcium/calmodulin dependent kinase II and also by inducing expression of PSD-95 and synaptophysin.
25. SRC (Proto-oncogene tyrosine-protein kinase Src) up-regulates DLG4 by phosphorylation at Tyr523 (REDSVLSyETVTQME).
  Evidence (PMID 24981431; Homo sapiens): These results indicate that psd-95 phosphorylation by src facilitates the integration of pyk2 to psd-95 signal complex, the activation of pyk2/src, as well as the subsequent tyrosine phosphorylation of nr2a, which ultimately results in the upregulation of nmda receptor function and synaptic transmission.
26. FMR1 (Fragile X messenger ribonucleoprotein 1) up-regulates the quantity of DLG4 by post transcriptional regulation.
  Evidence (PMID 32118033; Mus musculus, brain): These results point toward a novel mechanism by which FUS targets neuronal mRNA and given that these PSD-95 and Shank1 3'-UTR G quadruplex structures are also targeted by the fragile X mental retardation protein (FMRP), they raise the possibility that FUS and FMRP might work together to regulate the translation of these neuronal mRNA targets.
27. FUS (RNA-binding protein FUS) up-regulates the quantity of DLG4 by post transcriptional regulation.
  Evidence (PMID 32118033; Mus musculus, brain): These results point toward a novel mechanism by which FUS targets neuronal mRNA and given that these PSD-95 and Shank1 3'-UTR G quadruplex structures are also targeted by the fragile X mental retardation protein (FMRP), they raise the possibility that FUS and FMRP might work together to regulate the translation of these neuronal mRNA targets. As seen in Figure 7 (top panel), both PSD-95 Q1-Q2 and Shank1a GQ probes pulled down endogenous FUS, whereas their M2 mutants did not, indicating that the GQ structure is sufficient for recognition.
28. IQSEC2 (IQ motif and SEC7 domain-containing protein 2) up-regulates the activity of DLG4 by relocalization.
  Evidence (PMID 18164504; Mus musculus, brain): Here, we characterized IQ-ArfGEF/BRAG1, a guanine nucleotide exchange factor (GEF) for Arf6, in the mouse brain. In vivo Arf pull down assay demonstrated that IQ-ArfGEF/BRAG1 activated Arf6 more potently than Arf1.IQ-ArfGEF/BRAG1 is a guanine nucleotide exchange factor for Arf6 that interacts with PSD-95 at postsynaptic density of excitatory synapses. Taken together, IQ-ArfGEF/BRAG1 forms a postsynaptic protein complex containing PSD-95 and NMDA receptors at excitatory synapses, where it may function as a GEF for Arf6.
29. NLGN1 (Neuroligin-1) up-regulates the activity of DLG4 by relocalization.
  Evidence (PMID 18923512; Homo sapiens, neuron; brain): Like NRXNs, NLGNs bind to intracellular PDZ-domain proteins, but in contrast to NRXNs, NLGNs bind to class I PDZ domains such as those contained in PSD95, a postsynaptic MAGUK protein65. PSD95 and its homologues are centrally involved in recruiting glutamate receptors at postsynaptic sites66. Similarly to CASK, PSD95 binds to intracellular adaptor proteins, and especially to GKAP (a protein that binds to the guanylate-kinase domain of PSD95), which, in turn, binds to SHANK proteins (Fig. 1b). A possible role of these interactions is to recruit postsynaptic adaptor proteins to the site of synaptic junctions.
30. NLGN2 (Neuroligin-2) up-regulates the activity of DLG4 by relocalization.
  Evidence (PMID 18923512; Homo sapiens, neuron; brain): Like NRXNs, NLGNs bind to intracellular PDZ-domain proteins, but in contrast to NRXNs, NLGNs bind to class I PDZ domains such as those contained in PSD95, a postsynaptic MAGUK protein65. PSD95 and its homologues are centrally involved in recruiting glutamate receptors at postsynaptic sites66. Similarly to CASK, PSD95 binds to intracellular adaptor proteins, and especially to GKAP (a protein that binds to the guanylate-kinase domain of PSD95), which, in turn, binds to SHANK proteins (Fig. 1b). A possible role of these interactions is to recruit postsynaptic adaptor proteins to the site of synaptic junctions.
31. NLGN3 (Neuroligin-3) up-regulates the activity of DLG4 by relocalization.
  Evidence (PMID 18923512; Homo sapiens, neuron; brain): Like NRXNs, NLGNs bind to intracellular PDZ-domain proteins, but in contrast to NRXNs, NLGNs bind to class I PDZ domains such as those contained in PSD95, a postsynaptic MAGUK protein65. PSD95 and its homologues are centrally involved in recruiting glutamate receptors at postsynaptic sites66. Similarly to CASK, PSD95 binds to intracellular adaptor proteins, and especially to GKAP (a protein that binds to the guanylate-kinase domain of PSD95), which, in turn, binds to SHANK proteins (Fig. 1b). A possible role of these interactions is to recruit postsynaptic adaptor proteins to the site of synaptic junctions.
32. NLGN4X (Neuroligin-4, X-linked) up-regulates the activity of DLG4 by relocalization.
  Evidence (PMID 18923512; Homo sapiens, neuron; brain): Like NRXNs, NLGNs bind to intracellular PDZ-domain proteins, but in contrast to NRXNs, NLGNs bind to class I PDZ domains such as those contained in PSD95, a postsynaptic MAGUK protein65. PSD95 and its homologues are centrally involved in recruiting glutamate receptors at postsynaptic sites66. Similarly to CASK, PSD95 binds to intracellular adaptor proteins, and especially to GKAP (a protein that binds to the guanylate-kinase domain of PSD95), which, in turn, binds to SHANK proteins (Fig. 1b). A possible role of these interactions is to recruit postsynaptic adaptor proteins to the site of synaptic junctions.
33. NLGN4Y (Neuroligin-4, Y-linked) up-regulates the activity of DLG4 by relocalization.
  Evidence (PMID 18923512; Homo sapiens, neuron; brain): Like NRXNs, NLGNs bind to intracellular PDZ-domain proteins, but in contrast to NRXNs, NLGNs bind to class I PDZ domains such as those contained in PSD95, a postsynaptic MAGUK protein65. PSD95 and its homologues are centrally involved in recruiting glutamate receptors at postsynaptic sites66. Similarly to CASK, PSD95 binds to intracellular adaptor proteins, and especially to GKAP (a protein that binds to the guanylate-kinase domain of PSD95), which, in turn, binds to SHANK proteins (Fig. 1b). A possible role of these interactions is to recruit postsynaptic adaptor proteins to the site of synaptic junctions.
34. CDK5 (Cyclin-dependent kinase 5) down-regulates the activity of DLG4 by phosphorylation at Ser35 (HLPNQANsPPVIVNT), Thr19 (YRYQDEDtPPLEHSP), Ser25 (DTPPLEHsPAHLPNQ).
  Evidence (PMID 28502042; Homo sapiens): Cdk5 was shown to phosphorylate PSD-95 at three sites, Thr19, Ser25, and Ser35, in PSD fractions, which reduces the ability of PSD-95 to multimerize, resulting in decreased NMDAR clustering (Table 2).
35. UBE3A (Ubiquitin-protein ligase E3A) destabilizes DLG4 by ubiquitination.
  Evidence (PMID 17121805; Homo sapiens, HeLa cell): E6-induced degradation of DLG4 depends on E6AP in vivo. Our findings as a whole indicate that E6AP is involved in E6-mediated ubiquitination and degradation of DLG4 both in vivo and in vitro.